Activation of PARP1 activity by HPF1 during DNA repair (Human)
Organism: Homo sapiens
Type: Gene Ontology causal activity model

Activities in causal order:
1. protein ADP-ribosyltransferase-substrate adaptor activity, enabled by HPF1 [direct assay: PMID 32028527]
   input: PARP1 [PMID 32028527]
   occurs in: site of DNA damage [PMID 32028527]
   part of: DNA repair [PMID 32028527]
   directly positively regulates (+) step 4 (PARP1 NAD+-protein-serine ADP-ribosyltransferase activity) [direct assay: PMID 32028527]

2. protein homodimerization activity, enabled by PARP1 [direct assay: PMID 22683995]
   input: PARP1 [PMID 22683995]
   occurs in: site of DNA damage [PMID 22683995]
   part of: DNA damage response [PMID 22683995]
   directly positively regulates (+) step 3 (PARP1 damaged DNA binding) [direct assay: PMID 22683995]

3. damaged DNA binding, enabled by PARP1 [direct assay: PMID 32358582]
   occurs in: site of DNA damage [PMID 32358582]
   part of: DNA damage response [PMID 32358582]
   directly positively regulates (+) step 4 (PARP1 NAD+-protein-serine ADP-ribosyltransferase activity) [direct assay: PMID 32358582]

4. NAD+-protein-serine ADP-ribosyltransferase activity, enabled by PARP1 [direct assay: PMID 32028527]
   occurs in: site of DNA damage [PMID 32028527]
   part of: DNA repair [PMID 32028527]
   directly positively regulates (+) step 5 (PARP1 NAD+ poly-ADP-ribosyltransferase activity) [direct assay: PMID 32028527]

5. NAD+ poly-ADP-ribosyltransferase activity, enabled by PARP1 [direct assay: PMID 33186521]
   occurs in: site of DNA damage [PMID 33186521]
   part of: DNA repair [PMID 33186521]

Gene products: HPF1, PARP1